PHOX2B: pathway-derived functional interactions
Reactome functional interaction network. Organism: Homo sapiens.

- PHOX2B is acted on by [expression control] SUZ12, TCF12.